Possible Homo sapiens genes, matched automatically to the figure's text: NOD2, CARD9, SYK, MALT1, BCL10, MYD88, TLR4, TLR5, TLR2, IRAK1, IRAK2, IRAK4, TRAF6, IRF3, IRF7, TLR8, TLR9, TLR7, TBK1, CTD

Caption: Activation of pattern recognition receptors (PRRs) by H. pylori. Toll-like receptors (TLRs) 2, 4, and 5 recognize different extracellular bacterial factors to mediate MyD88-dependent or -independent activation of proinflammatory cytokine secretion. TLR7/8/9 recognize ingested bacterial DNA or single-stranded RNA (ssRNA) in phagosomes for activation of type I interferons production. Transcription factors NF-ĸB, activator protein 1 (AP1), and IRF3/7 play prominent roles in transactivation of inflammatory cytokines and type I interferons. C-type lectin-like receptors (CLRs) including MINCLE also induce NF-ĸB through interaction with CARD9/BCL10/MALT1. DC-SIGN transmits signals through an unknown pathway during H. pylori infection. NOD-like receptors (NLRs) such as NOD2 activate the inflammasome complex to induce production and maturation of IL-1β and IL-18. RIG-I-like receptors (RLRs) such as retinoic acid-inducible gene I (RIG-I) are activated by 5′triphosphate (PPP) single-stranded RNA, leading to conformation change, which subsequently activates Tank-binding kinase 1 (TBK1). This, in turn, causes production of type I interferons through IRF3/7 signaling.
Paper: Innate Immunity Crosstalk with Helicobacter pylori: Pattern Recognition Receptors and Cellular Responses. Yi Ying Cheok, et al. Int J Mol Sci. 2022 Jul;23(14):7561. PMC9317022, F1
Pathway figure: Innate Immunity Crosstalk with Helicobacter pylori: Pattern Recognition Receptors and Cellular Responses
